MNXR143956: reaction in the MetaNetX namespace

Reaction: aldehydo-D-ribose 5-phosphate (MNXM1363911) + 2 H(+) (MNXM1) + keto-D-fructose 6-phosphate (MNXM89629) = D-glyceraldehyde 3-phosphate (MNXM1372045) + octulose 8-phosphate (MNXM147461)
Mass and charge balanced.
Compounds:
- aldehydo-D-ribose 5-phosphate (MNXM1363911; chebi:58273), C5H9O8P, charge -2, SMILES O=C[C@H](O)[C@H](O)[C@H](O)COP(=O)([O-])[O-]
- H(+) (MNXM1; mnx:PROTON), H, charge 1, SMILES [H+]
- keto-D-fructose 6-phosphate (MNXM89629; chebi:57579), C6H11O9P, charge -2, SMILES O=C(CO)[C@@H](O)[C@H](O)[C@H](O)COP(=O)([O-])[O-]
- D-glyceraldehyde 3-phosphate (MNXM1372045; chebi:59776), C3H5O6P, charge -2, SMILES O=C[C@H](O)COP(=O)([O-])[O-]
- octulose 8-phosphate (MNXM147461; chebi:134365), C8H17O11P, charge 0, SMILES O=C(CO)[C@@H](O)[C@H](O)[C@H](O)[C@H](O)[C@H](O)COP(=O)(O)O
EC numbers: 2.2.1

The same reaction in each source database:
- MetaCyc RXN-15790: keto-D-fructose 6-phosphate + D-ribose 5-phosphate => D-glycero-D-altro-octulose 8-phosphate + D-glyceraldehyde 3-phosphate
